Caption: A simple model integrating several key pathways involved in regulation of seed development in peanut. A simplified model that AhFBA3-mediated carbon fixation and amino acid synthesis pathways, combined with endogenous hormone changes, jointly influence seed developmental differences between wild and cultivated peanut accessions
Paper: Comparative proteomics analysis of wild and cultivated accessions reveals key candidate proteins associated with seed weight variations in peanut. Zhongfeng Li, et al. BMC Plant Biol. 2026;26(NA). PMC13227655, F7
Pathway figure: Simple model integrating several key pathways involved in regulation of seed development in peanut
